Schematic diagram representation of DH enhance the angiogenic activity via AKT signaling
Dronedarone hydrochloride enhances the bioactivity of endothelial progenitor cells via regulation of the AKT signaling pathway. Jian Zhang, et al. Korean J Physiol Pharmacol. 2021 Sep 1;25(5):459-466. PMC8405444, F5

Exposure of DH up-regulate the expression of p-AKT, ROS reduction lead to the improvements of EPC function. DH, dronedarone hydrochloride; EPC, endothelial progenitor cell; ROS, reactive oxygen species.
